Pathway figure: Representation of the Ethylene Signaling Cascade Including XRN4/EIN5.Ethylene is perceived by the ETHYLENE RESPONSE (ETR/ERS) receptors located in the endoplasmic reticulum membrane
Paper: The Exoribonuclease XRN4 Is a Component of the Ethylene Response Pathway in Arabidopsis. Thomas Potuschak, et al. Plant Cell. 2006 Nov;18(11):3047-3057. PMC1693942, F5
Possible Homo sapiens genes, matched automatically to the figure's text: MECR, EBF2, SLC31A1, EBF1

Caption: Representation of the Ethylene Signaling Cascade Including XRN4/EIN5.Ethylene is perceived by the ETHYLENE RESPONSE (ETR/ERS) receptors located in the endoplasmic reticulum membrane. Binding of ethylene to the receptors results in the inactivation of both the receptors and CTR1, thereby causing the derepression of positive regulatory factors, such as EIN2 (data not shown) and XRN4/EIN5. How CTR1 regulates EIN2 and XRN4/EIN5 and the relationship of EIN2 with XRN4/EIN5 in the ethylene signaling cascade are unknown. Strikingly, our model proposes the existence of two degradation pathways in ethylene signaling: one RNA decay pathway into the cytosol that indirectly controls the steady state levels of EBF1/2 mRNAs, which are components of a protein degradation pathway that controls EIN3 stability in the nucleus.
